Organism: Xanthomonas oryzae pv. oryzae (strain MAFF 311018)

Member: Phosphatidylglycerol--prolipoprotein diacylglyceryl transferase, gene lgt (XOO3544), UniProt Q2NZH8, EC 2.5.1.145
  L-cysteinyl-[prolipoprotein] + a 1,2-diacyl-sn-glycero-3-phospho-(1'-sn-glycerol) = an S-1,2-diacyl-sn-glyceryl-L-cysteinyl-[prolipoprotein] + sn-glycerol 1-phosphate + H(+) [RHEA:56712]
  Location: Cell inner membrane; Multi-pass membrane protein
  Evidence for the pathway: by sequence model

Pathway: lipoprotein biosynthesis (diacylglyceryl transfer) (protein modification) in Xanthomonas oryzae pv. oryzae (strain MAFF 311018).
